Enzyme: PRKAR2B
Organism: Homo sapiens
Modification: phosphorylation
Protein name: cAMP-dependent protein kinase type II-beta regulatory subunit

Substrates and sites (the sources may list a subunit or partner of the modifying enzyme):
1. LASP1: Ser99 [HPRD, KEA, PhosphoSite; PMID 12432067, 20068231]; Ser146 [HPRD, KEA, PhosphoSite, phosphoELM; PMID 12571245, 17287340, 18077418, 18088087, 18212344, 18669648, 20068231, 20166139, 12432067]
2. PRKAR2A: Ser99 [KEA; PMID 11263724, 6293815]
3. PRKAR2B: Ser114 [HPRD, KEA, PhosphoSite, SIGNOR, phosphoELM; PMID 19651622, 19664995, 20166139, 7479855, 15822905]